Murein Recycling in Escherichia coli str. K-12 substr. MG1655
Subsystem of Ecoli-GEM, a genome-scale metabolic model of Escherichia coli str. K-12 substr. MG1655. It holds 38 reactions and 40 genes.

reaction | equation | compartment | EC | gene rule | PMID
ALAALAD: D-alanine-D-alanine dipeptidase | D-Alanyl-D-alanine + H2O -> 2 D-Alanine | cytosol | 3.4.13.22 | ddpX [b1488] | -
MDDEP2pp: Murein D,D-endopeptidase (murein3px4p) (periplasm) | H2O + Two disacharide linked murein units, tripeptide crosslinked tetrapeptide (A2pm->D-ala) (middle of chain) -> Two linked disacharide tetrapeptide and tripeptide murein units (uncrosslinked, middle of chain) | periplasm | - | dacB [b3182] or mepA [b2328] or pbpG [b2134] or mepH [b1655] or mepM [b1856] or mepS [b2175] or ampH [b0376] | -
MLTGY2pp: Murein lytic transglycosylase (murein4p3p) (periplasm) | Two linked disacharide tetrapeptide and tripeptide murein units (uncrosslinked, middle of chain) -> N-Acetyl-D-glucosamine(anhydrous)N-Acetylmuramyl-tripeptide + N-Acetyl-D-glucosamine(anhydrous)N-Acetylmuramyl-tetrapeptide | periplasm | - | mltC [b2963] or slt [b4392] or mltA [b2813] or mltB [b2701] or emtA [b1193] or mltF [b2558] or mltD [b0211] or mltG [b1097] | -
AGM3PApp: N-Acetyl-D-glucosamine(anhydrous)N-Acetylmuramyl-tripeptide amidase (periplasm) | N-Acetyl-D-glucosamine(anhydrous)N-Acetylmuramyl-tripeptide + H2O -> L-alanine-D-glutamate-meso-2,6-diaminoheptanedioate + N-Acetyl-D-glucosamine(anhydrous)N-Acetylmuramic acid | periplasm | - | amiB [b4169] or amiA [b2435] or amiC [b2817] or amiD [b0867] | -
3PEPTabcpp: Tripeptide (LalaDgluMdap) transport via ABC system (periplasm) | L-alanine-D-glutamate-meso-2,6-diaminoheptanedioate [periplasm] + ATP [cytosol] + H2O [cytosol] -> L-alanine-D-glutamate-meso-2,6-diaminoheptanedioate [cytosol] + ADP [cytosol] + H+ [cytosol] + Phosphate [cytosol] | several | - | (oppC [b1245] and oppF [b1247] and oppB [b1244] and mppA [b1329] and oppD [b1246]) or (yejA [b2177] and yejF [b2180] and yejB [b2178] and yejE [b2179]) or (oppC [b1245] and oppF [b1247] and oppD [b1246] and oppB [b1244] and oppA [b1243]) | -
LADGMDH: L-alanyl-gamma-D-glutamyl-meso-diaminopimelate hydrolase | L-alanine-D-glutamate-meso-2,6-diaminoheptanedioate + H2O -> Meso-2,6-Diaminoheptanedioate + L-alanine-D-glutamate | cytosol | - | mpaA [b1326] | -
ALAGLUE: L-alanyl-gamma-glutamate epimerase | L-alanine-D-glutamate <-> L-alanine-L-glutamate | cytosol | 5.1.1.20 | ycjG [b1325] | -
LALGP: L-alanyl-gamma-L-glutamate peptidase | L-alanine-L-glutamate + H2O -> L-Alanine + L-Glutamate | cytosol | 3.4.13.18 | pepD [b0237] | -
UM3PL: UDP-N-acetylmuramate:L-alanyl-gamma-D-glutamyl-meso-diaminopimelate ligase | L-alanine-D-glutamate-meso-2,6-diaminoheptanedioate + ATP + UDP-N-acetylmuramate -> ADP + H+ + Phosphate + UDP-N-acetylmuramoyl-L-alanyl-D-gamma-glutamyl-meso-2,6-diaminopimelate | cytosol | - | mpl [b4233] | -
AGMt2pp: GlcNAc-anhMurNAc transport in via proton symport (periplasm) | N-Acetyl-D-glucosamine(anhydrous)N-Acetylmuramic acid [periplasm] + H+ [periplasm] -> N-Acetyl-D-glucosamine(anhydrous)N-Acetylmuramic acid [cytosol] + H+ [cytosol] | several | - | ampG [b0433] | -
AGMH: N-Acetyl-D-glucosamine(anhydrous)N-Acetylmuramyl beta -1,4-N-acetylglucosaminidase | N-Acetyl-D-glucosamine(anhydrous)N-Acetylmuramic acid + H2O -> N-Acetyl-D-glucosamine + 1,6-anhydrous-N-Acetylmuramate | cytosol | - | nagZ [b1107] | -
ACGAMK: N-acetylglucosamine kinase | N-Acetyl-D-glucosamine + ATP -> N-Acetyl-D-glucosamine 6-phosphate + ADP + H+ | cytosol | 2.7.1.59 | nagK [b1119] | -
ANHMK: 1,6-anhydrous-N-Acetylmuramate kinase | 1,6-anhydrous-N-Acetylmuramate + ATP + H2O -> N-acetylmuramate 6-phosphate + ADP + H+ | cytosol | - | anmK [b1640] | -
AGM3Pt2pp: GlcNAc-anhMurNAc tripeptide transport in via proton symport (periplasm) | N-Acetyl-D-glucosamine(anhydrous)N-Acetylmuramyl-tripeptide [periplasm] + H+ [periplasm] -> N-Acetyl-D-glucosamine(anhydrous)N-Acetylmuramyl-tripeptide [cytosol] + H+ [cytosol] | several | - | ampG [b0433] | -
AGM3PA: N-Acetyl-D-glucosamine(anhydrous)N-Acetylmuramyl-tripeptide amidase | N-Acetyl-D-glucosamine(anhydrous)N-Acetylmuramyl-tripeptide + H2O -> L-alanine-D-glutamate-meso-2,6-diaminoheptanedioate + N-Acetyl-D-glucosamine(anhydrous)N-Acetylmuramic acid | cytosol | - | ampD [b0110] | -
AGM3PH: N-Acetyl-D-glucosamine(anhydrous)N-Acetylmuramyl-tripeptide beta -1,4-N-acetylglucosaminidase | N-Acetyl-D-glucosamine(anhydrous)N-Acetylmuramyl-tripeptide + H2O -> N-Acetyl-D-glucosamine + 1,6-anhydrous-N-Acetylmuramyl-tripeptide | cytosol | - | nagZ [b1107] | -
AM3PA: Anhydrous-N-Acetylmuramyl-tripeptide amidase | 1,6-anhydrous-N-Acetylmuramyl-tripeptide + H2O -> L-alanine-D-glutamate-meso-2,6-diaminoheptanedioate + 1,6-anhydrous-N-Acetylmuramate | cytosol | - | ampD [b0110] | -
AGM4PApp: N-Acetyl-D-glucosamine(anhydrous)N-Acetylmuramyl-tetrapeptide amidase (periplasm) | N-Acetyl-D-glucosamine(anhydrous)N-Acetylmuramyl-tetrapeptide + H2O -> L-alanine-D-glutamate-meso-2,6-diaminoheptanedioate-D-alanine + N-Acetyl-D-glucosamine(anhydrous)N-Acetylmuramic acid | periplasm | - | amiC [b2817] or amiB [b4169] or amiA [b2435] or amiD [b0867] | -
4PCPpp: Tetrapeptide L,D-carboxypeptidase (periplasm) | L-alanine-D-glutamate-meso-2,6-diaminoheptanedioate-D-alanine + H2O -> L-alanine-D-glutamate-meso-2,6-diaminoheptanedioate + D-Alanine | periplasm | - | mepS [b2175] | -
4PEPTabcpp: Tetrapeptide (LalaDgluMdapDala) transport via ABC system (periplasm) | L-alanine-D-glutamate-meso-2,6-diaminoheptanedioate-D-alanine [periplasm] + ATP [cytosol] + H2O [cytosol] -> L-alanine-D-glutamate-meso-2,6-diaminoheptanedioate-D-alanine [cytosol] + ADP [cytosol] + H+ [cytosol] + Phosphate [cytosol] | several | - | (oppA [b1243] and oppF [b1247] and oppB [b1244] and oppC [b1245] and oppD [b1246]) or (yejA [b2177] and yejF [b2180] and yejB [b2178] and yejE [b2179]) | -
4PCP: Tetrapeptide L,D-carboxypeptidase | L-alanine-D-glutamate-meso-2,6-diaminoheptanedioate-D-alanine + H2O -> L-alanine-D-glutamate-meso-2,6-diaminoheptanedioate + D-Alanine | cytosol | - | ldcA [b1192] | -
UM4PL: UDP-N-acetylmuramate:L-alanyl-gamma-D-glutamyl-meso-diaminopimelate-D-alanine ligase | L-alanine-D-glutamate-meso-2,6-diaminoheptanedioate-D-alanine + ATP + UDP-N-acetylmuramate -> ADP + H+ + Phosphate + UDP-N-acetylmuramoyl-L-alanyl-D-gamma-glutamyl-meso-2,6-diaminopimelate-D-alanine | cytosol | - | mpl [b4233] | -
UM4PCP: UDP-N-acetylmuramoyl-L-alanyl-D-gamma-glutamyl-meso-2,6-diaminopimelate-D-alanine L,D-carboxypeptidase | H2O + UDP-N-acetylmuramoyl-L-alanyl-D-gamma-glutamyl-meso-2,6-diaminopimelate-D-alanine -> D-Alanine + UDP-N-acetylmuramoyl-L-alanyl-D-gamma-glutamyl-meso-2,6-diaminopimelate | cytosol | - | ldcA [b1192] | -
AGM4PCPpp: N-Acetyl-D-glucosamine(anhydrous)N-Acetylmuramyl-tetrapeptide L,D-carboxypeptidase (periplasmic) | N-Acetyl-D-glucosamine(anhydrous)N-Acetylmuramyl-tetrapeptide + H2O -> D-Alanine + N-Acetyl-D-glucosamine(anhydrous)N-Acetylmuramyl-tripeptide | periplasm | - | mepS [b2175] | -
AGM4Pt2pp: GlcNAc-anhMurNAc tetrapeptide transport in via proton symport (periplasm) | N-Acetyl-D-glucosamine(anhydrous)N-Acetylmuramyl-tetrapeptide [periplasm] + H+ [periplasm] -> N-Acetyl-D-glucosamine(anhydrous)N-Acetylmuramyl-tetrapeptide [cytosol] + H+ [cytosol] | several | - | ampG [b0433] | -
AGM4PA: N-Acetyl-D-glucosamine(anhydrous)N-Acetylmuramyl-tetrapeptide amidase | N-Acetyl-D-glucosamine(anhydrous)N-Acetylmuramyl-tetrapeptide + H2O -> L-alanine-D-glutamate-meso-2,6-diaminoheptanedioate-D-alanine + N-Acetyl-D-glucosamine(anhydrous)N-Acetylmuramic acid | cytosol | - | ampD [b0110] | -
AGM4PCP: N-Acetyl-D-glucosamine(anhydrous)N-Acetylmuramyl-tetrapeptide L,D-carboxypeptidase | N-Acetyl-D-glucosamine(anhydrous)N-Acetylmuramyl-tetrapeptide + H2O -> D-Alanine + N-Acetyl-D-glucosamine(anhydrous)N-Acetylmuramyl-tripeptide | cytosol | - | ldcA [b1192] | -
AGM4PH: N-Acetyl-D-glucosamine(anhydrous)N-Acetylmuramyl-tetrapeptide beta -1,4-N-acetylglucosaminidase | N-Acetyl-D-glucosamine(anhydrous)N-Acetylmuramyl-tetrapeptide + H2O -> N-Acetyl-D-glucosamine + 1,6-anhydrous-N-Acetylmuramyl-tetrapeptide | cytosol | - | nagZ [b1107] | -
AM4PA: Anhydrous-N-Acetylmuramyl-tetrapeptide amidase | 1,6-anhydrous-N-Acetylmuramyl-tetrapeptide + H2O -> L-alanine-D-glutamate-meso-2,6-diaminoheptanedioate-D-alanine + 1,6-anhydrous-N-Acetylmuramate | cytosol | - | ampD [b0110] | -
AM4PCP: Anhydrous-N-Acetylmuramyl-tetrapeptide L,D-carboxypeptidase | 1,6-anhydrous-N-Acetylmuramyl-tetrapeptide + H2O -> D-Alanine + 1,6-anhydrous-N-Acetylmuramyl-tripeptide | cytosol | - | ldcA [b1192] | -
MDDEP3pp: Murein D,D-endopeptidase (murein5px4p) (periplasm) | H2O + Two disacharide linked murein units, pentapeptide crosslinked tetrapeptide (A2pm->D-ala) (middle of chain) -> Two linked disacharide pentapeptide and tetrapeptide murein units (uncrosslinked, middle of chain) | periplasm | - | dacB [b3182] or mepA [b2328] or pbpG [b2134] or mepS [b2175] or ampH [b0376] or mepH [b1655] or mepM [b1856] | -
MDDEP4pp: Murein D,D-endopeptidase (murein4px4px4p) (periplasm) | H2O + Three disacharide linked murein units (tetrapeptide crosslinked tetrapeptide (A2pm->D-ala) & tetrapeptide corsslinked tetrapeptide (A2pm->D-ala)) (middle of chain) -> Three disacharide linked murein units (tetrapeptide crosslinked tetrapeptide (A2pm->D-ala), one uncrosslinked tetrapaptide) (middle of chain) | periplasm | - | dacB [b3182] or mepA [b2328] or pbpG [b2134] or ampH [b0376] or mepS [b2175] or mepH [b1655] or mepM [b1856] | -
MLTGY4pp: Murein lytic transglycosylase (murein4px4p4p) (periplasm) | Three disacharide linked murein units (tetrapeptide crosslinked tetrapeptide (A2pm->D-ala), one uncrosslinked tetrapaptide) (middle of chain) -> N-Acetyl-D-glucosamine(anhydrous)N-Acetylmuramyl-tetrapeptide + Two disacharide linked murein units, tetrapeptide corsslinked tetrapeptide (A2pm->D-ala) (middle of chain) | periplasm | - | slt [b4392] or mltA [b2813] or mltB [b2701] or emtA [b1193] or mltC [b2963] or mltF [b2558] or mltD [b0211] or mltG [b1097] | -
MDDEP1pp: Murein D,D-endopeptidase (murein4px4p) (periplasm) | H2O + Two disacharide linked murein units, tetrapeptide corsslinked tetrapeptide (A2pm->D-ala) (middle of chain) -> Two linked disacharide tetrapeptide murein units (uncrosslinked, middle of chain) | periplasm | - | dacB [b3182] or mepA [b2328] or pbpG [b2134] or mepH [b1655] or mepM [b1856] or mepS [b2175] or ampH [b0376] | -
MLTGY1pp: Murein lytic transglycosylase (murein4p4p) (periplasm) | Two linked disacharide tetrapeptide murein units (uncrosslinked, middle of chain) -> 2 N-Acetyl-D-glucosamine(anhydrous)N-Acetylmuramyl-tetrapeptide | periplasm | - | mltC [b2963] or slt [b4392] or mltA [b2813] or mltB [b2701] or emtA [b1193] or mltF [b2558] or mltD [b0211] or mltG [b1097] | -
MLDEP1pp: Murein L,D-endopeptidase (murein3px3p) (periplasm) | H2O + Two disacharide linked murein units, tripeptide crosslinked tripeptide (A2pm->A2pm) (middle of chain) -> Two linked disacharide tripeptide murein units (uncrosslinked, middle of chain) | periplasm | - | mepA [b2328] | -
MLTGY3pp: Murein lytic transglycosylase (murein3p3p) (periplasm) | Two linked disacharide tripeptide murein units (uncrosslinked, middle of chain) -> 2 N-Acetyl-D-glucosamine(anhydrous)N-Acetylmuramyl-tripeptide | periplasm | - | slt [b4392] or mltA [b2813] or mltB [b2701] or emtA [b1193] or mltC [b2963] or mltF [b2558] or mltD [b0211] or mltG [b1097] | -
MLDEP2pp: Murein L,D-endopeptidase (murein5px3p) (periplasm) | H2O + Two disacharide linked murein units, pentapeptide corsslinked tripeptide (A2pm->A2pm) (middle of chain) -> Two linked disacharide pentapeptide and tripeptide murein units (uncrosslinked, middle of chain) | periplasm | - | mepA [b2328] | -

Genes: oppC, oppF, oppB, mppA, oppD, yejA, yejF, yejB, yejE, oppA, ldcA, mepS, nagK, ampD, amiB, amiA, amiC, amiD, nagZ, ampG, ddpX, ycjG, anmK, mpaA, pepD, dacB, mepA, pbpG, mepH, mepM, ampH, mltC, slt, mltA, mltB, emtA, mltF, mltD, mltG, mpl